MNXR96626: CEPTE 18 2 18 2

Reaction: CMP (MNXM1103302) + Pe hs 18 2 18 2 (MNXM148414) = CDP-ethanolamine (MNXM1103456) + Dag hs 18 2 18 2 (MNXM146139)
Not balanced or not checked.

The same reaction in each source database:
- BiGG CEPTE_18_2_18_2 (CEPTE 18 2 18 2): CMP C9H12N3O8P + H+ + Pe hs 18 2 18 2[c] = CDPethanolamine C11H19N4O11P2 + Dag hs 18 2 18 2[c]
